Mechanism of Asparagine Endopeptidase in the Progression of Malignant Tumors: A Review
The Mechanism of Asparagine Endopeptidase in the Progression of Malignant Tumors: A Review. Wenrui Zhang, et al. Cells. 2021 May;10(5):1153. PMC8151911, F2

Schematic diagram of AEP’s roles in several carcinomas. (A) The biochemical and regulation mechanism of AEP in GBM. (B) The biochemical and regulation mechanism of AEP in BC. (C) Schematic diagram of the biochemical mechanism and involved signaling pathway of AEP in EOC. (D) Schematic diagram of the involved signaling pathway and regulation mechanism of AEP in GC. The figure was created using BioRender.com.

Automatic matches of the figure's words to Homo sapiens gene names (unchecked): TRAF6, STAT3, GC, GEM, LGMNP1, MIR3978
Automatic matches of the figure's words to Mus musculus gene names (unchecked): Traf6, Stat3, Gc, Gem
